Compound: Perylene
KEGG compound C19497

Properties
- Formula: C20H12
- Exact mass: 252.0939
- Mol weight: 252.31

Cross-references
- CAS: 198-55-0
- PubChem: 124490169
- ChEBI: 29861
